Schematic representation of the Bx biosynthetic pathway showing enzymatic reactions catalyzed by the gene products of TaBx1-TaBx5 in hexaploid wheat
Three genomes differentially contribute to the biosynthesis of benzoxazinones in hexaploid wheat. Taiji Nomura, et al. Proc Natl Acad Sci U S A. 2005 Nov 8;102(45):16490-16495. PMC1283429, F1
